Source: MetaCyc pathway diagram

Processes:
1. NADPH + tyr + SAM => 4-methylphenol + met + NADP+ + H+ + 5'-deoxyadenosine + 2-iminoacetate
   catalysed by: ThiH (inhibited by glyoxylate)
2. D-glyceraldehyde 3-phosphate + H+ + pyruvate => 1-deoxy-D-xylulose 5-phosphate + CO2
   catalysed by: 1-deoxy-D-xylulose 5-phosphate synthase; Dxs; Dxs (needs or is activated by thiamine diphosphate) (inhibited by methyl-acetylphosphonate, fluoropyruvate)
3. 1-deoxy-D-xylulose 5-phosphate + a thiocarboxy-[ThiS-Protein] + 2-iminoacetate => a ThiS sulfur-carrier protein + 2-[(2R,5Z)-2-carboxy-4-methylthiazol-5(2H)-ylidene]ethyl phosphate + 2 H2O
   catalysed by: ThiG
4. ATP + a ThiS sulfur-carrier protein + H+ => a carboxy-adenylated-[ThiS sulfur-carrier protein] + diphosphate
   catalysed by: ThiF
5. 2 a reduced ferredoxin [iron-sulfur] cluster + a carboxy-adenylated-[ThiS sulfur-carrier protein] + a [ThiI sulfur-carrier protein]-S-sulfanyl-L-cysteine => 2 an oxidized ferredoxin [iron-sulfur] cluster + a [ThiI sulfur-carrier protein]-L-cysteine + AMP + a thiocarboxy-[ThiS-Protein]
   catalysed by: ThiI; ThiF
6. an [L-cysteine desulfurase]-S-sulfanyl-L-cysteine + a [ThiI sulfur-carrier protein]-L-cysteine => an [L-cysteine desulfurase]-L-cysteine + a [ThiI sulfur-carrier protein]-S-sulfanyl-L-cysteine
   catalysed by: IscS
7. cys + an [L-cysteine desulfurase]-L-cysteine => ala + an [L-cysteine desulfurase]-S-sulfanyl-L-cysteine
   catalysed by: NFS1; IscS

This is the pathway thiazole component of thiamine diphosphate biosynthesis I

Identifier: PWY-6892
